CAMK2N1: innate immunity interactions
Curated in InnateDB. Organism: Homo sapiens.

NR3C1 physically associates with CAMK2N1 mRNA (physical association; CAMK2N1 RNA). anti bait coimmunoprecipitation, epithelial cell, bronchial epithelial cell line, PMID 21148795